# CCT-Pdcl complex

Organism: Mammalia
Source: CORUM
Cell line: bovine testis (CCT); rat (PDCL/PhLP)
Purification: coimmunoprecipitation; electron microscopy
Reference: PMID 15583139

The three-dimensional structure of the complex formed between the cytosolic chaperonin CCT (chaperonin containing TCP-1) and phosducin (Pdc)-like protein (PhLP), a regulator of CCT activity, has been solved by cryoelectron microscopy. Two typical views were observed under the electron microscope: the most common top view revealing the octameric nature of the CCT rings. The interaction between PhLP and CCT occurs with only one of the chaperonin rings, regardless of the amount of PhLP added to the CCT solution, confirming the 1:1 stoichiometry for the CCT:PhLP complex. Since the authors did not specify CCT6 (A or B), we used isoform CCT6A.

Subunits (9):
- TCP1: T-complex protein 1 subunit alpha
- CCT3: T-complex protein 1 subunit gamma
- CCT2: T-complex protein 1 subunit beta
- CCT5: Uncharacterized protein
- CCT4: T-complex protein 1 subunit delta
- CCT6A: T-complex protein 1 subunit zeta
- CCT7: T-complex protein 1 subunit eta
- CCT8: T-complex protein 1 subunit theta
- Pdcl: Phosducin-like protein

Synonyms: CCT:PhLP complex
Functions: protein stabilization; protein folding
